Drug: Paroxetine hydrochloride (USP)
KEGG drug D05374
Also called: Paxil (TN)

Properties:
- Formula: C19H20FNO3. HCl
- Exact mass: 365.1194
- Mol weight: 365.82

Efficacy:
- Antidepressant, Selective serotonin reuptake inhibitor (SSRI)

Diseases:
- Major depressive disorder
- Obsessive compulsive disorder
- Panic disorder
- Social anxiety disorder
- Generalized anxiety disorder

Targets:
- SLC6A4 (HTT)

Pathways of the targets:
- Serotonergic synapse (hsa04726)

Metabolism:
- Enzyme: CYP2D6

Interactions:
- CYP inhibition: CYP2D6

Class:
- Neuropsychiatric agent
- DG01659  Selective serotonin reuptake inhibitor (SSRI)
- Metabolizing enzyme substrate
- DG01644  CYP2D6 substrate
- Metabolizing enzyme inhibitor
- DG01645  CYP2D6 inhibitor

Products:
- PAROXETINE (Aphena Pharma Solutions - Tennessee), PAROXETINE (Aphena Pharma Solutions - Tennessee), PAROXETINE (Aphena Pharma Solutions - Tennessee), PAROXETINE (Apotex Corp.), PAROXETINE (Cardinal Health 107), PAROXETINE (Golden State Medical Supply), PAROXETINE (Major Pharmaceuticals), PAROXETINE (REMEDYREPACK), PAROXETINE (REMEDYREPACK), PAROXETINE (REMEDYREPACK), PAROXETINE (Westminster Pharmaceuticals), PAROXETINE HYDROCHLORIDE (Camber Pharmaceuticals), PAROXETINE HYDROCHLORIDE (Lannett Company), PAROXETINE HYDROCHLORIDE (Oxford Pharmaceuticals)

Classification:
- Anatomical Therapeutic Chemical (ATC) classification > N NERVOUS SYSTEM > N06 PSYCHOANALEPTICS > N06A ANTIDEPRESSANTS > N06AB Selective serotonin reuptake inhibitors > N06AB05 Paroxetine
- USP drug classification > Antidepressants > SSRIs/SNRIs (Selective Serotonin Reuptake Inhibitors/Serotonin and Norepinephrine Reuptake Inhibitors) > Paroxetine
- USP drug classification > Anxiolytics > SSRIs/SNRIs (Selective Serotonin Reuptake Inhibitors/Serotonin and Norepinephrine Reuptake Inhibitors) > Paroxetine
- Drug groups > Neuropsychiatric agent > DG01659  Selective serotonin reuptake inhibitor (SSRI) > DG00944  Paroxetine
- Drug groups > Metabolizing enzyme substrate > DG01644  CYP2D6 substrate > DG00944  Paroxetine
- Drug groups > Metabolizing enzyme inhibitor > DG01645  CYP2D6 inhibitor > DG00944  Paroxetine
- Target-based classification of drugs > Transporters > Solute carrier family > SLC6 > SLC6A4 (HTT)
- Drug metabolizing enzymes and transporters [br08309.html] > Drug metabolizing enzymes
- Pharmacogenomic biomarkers [br08341.html] > Polymorphisms and mutations affecting drug response

Comment:
- Fluoxetine derivative
- ATC code: N06AB05
- Chemical structure group: DG00944
- Product (DG00944): D02260<JP/US> D05374<US> D05375<US>

Cross-references:
- CAS: 78246-49-8
- PubChem: 47207050
- ChEBI: 7944
- LigandBox: D05374
- J-GLOBAL: J345.197F
